Source: MiMeDB, the Microbial Metabolites Database

## Reactions (main precursor => main product)
L-Cysteine => L-Alanine; enzyme: Cysteine desulfurase IscS; found in 1 microbe, among them Escherichia coli; source PathBank
Selenocysteine => hydrogenselenide; enzyme: Cysteine desulfurase; found in 60 microbes, among them Haloferax volcanii, Escherichia coli, Yersinia pestis, Enterobacter sp. 638, Klebsiella pneumoniae, pseudotuberculosis, Cronobacter sakazakii, Citrobacter koseri, Serratia proteamaculans, Salmonella enterica, Shigella boydii, Escherichia fergusonii, Pectobacterium carotovorum, Shigella sonnei, Pectobacterium atrosepticum, Photorhabdus luminescens, Shigella flexneri, Wigglesworthia glossinidia, Dickeya dadantii; source RHEA

Reaction type: Desulfuration